MNXR195145: adrenodoxin-NADP(+) reductase

Reaction: NADH (MNXM10) + 2 an oxidized adrenodoxin (MNXM1195) = H(+) (MNXM1) + 2 a reduced  adrenodoxin (MNXM804) + NAD(+) (MNXM8)
Mass and charge balanced.
Compounds:
- NADH (MNXM10; chebi:57945), C21H27N7O14P2, charge -2, SMILES NC(=O)C1=CN([C@@H]2O[C@H](COP(=O)([O-])OP(=O)([O-])OC[C@H]3O[C@@H](N4C=NC5=C4N=CN=C5N)[C@H](O)[C@@H]3O)[C@@H](O)[C@H]2O)C=CC1
- an oxidized adrenodoxin (MNXM1195; metacycM:Oxidized-adrenal-ferredoxins), Fe2S2*8, charge 2, SMILES [*][*][Fe+3]1([*][*])[S-2][Fe+3]([*][*])([*][*])[S-2]1
- H(+) (MNXM1; mnx:PROTON), H, charge 1, SMILES [H+]
- a reduced  adrenodoxin (MNXM804; metacycM:Reduced-adrenal-ferredoxins), Fe2S2*8, charge 1, SMILES [*][*][Fe+2]1([*][*])[S-2][Fe+3]([*][*])([*][*])[S-2]1
- NAD(+) (MNXM8; chebi:57540), C21H26N7O14P2, charge -1, SMILES NC(=O)C1=CC=C[N+]([C@@H]2O[C@H](COP(=O)([O-])OP(=O)([O-])OC[C@H]3O[C@@H](N4C=NC5=C4N=CN=C5N)[C@H](O)[C@@H]3O)[C@@H](O)[C@H]2O)=C1
EC numbers: 1.18.1.6 (adrenodoxin-NADP(+) reductase)

The same reaction in each source database:
- SABIO-RK 15759: NADH + H+ + 2 Oxidized adrenal ferredoxin = NAD+ + 2 Reduced adrenal ferredoxin
